Kinetic measurements of one enzymatic reaction
Homo sapiens: alpha-L-fucosidase (EC 3.2.1.51), FUCA1 (P04066). Source: Solubilization and characterization of pellet-associated human brain alpha-L-fucosidase activity (PMID 4052017).
  forward direction; tissue brain; rate law Michaelis-Menten; pH 5.7, 37 °C; Km(4-Methylumbelliferyl-alpha-L-fucopyranoside) 7e-05 to 8e-05 ± 1e-05 M, concentration(4-Methylumbelliferyl-alpha-L-fucopyranoside) 7e-06 to 0.0005 M
Homo sapiens: alpha-L-fucosidase (EC 3.2.1.51), FUCA1 (P04066). Source: Characterization of mouse liver alpha-L-fucosidase. Demonstration of unusual basic isoelectric forms of the enzyme that appear to be developmentally regulated (PMID 4052046).
  forward direction; tissue liver; pH 5.5, 37 °C; concentration(4-Methylumbelliferyl-alpha-L-fucopyranoside) 1e-05 to 0.0005 M, Km(4-Methylumbelliferyl-alpha-L-fucopyranoside) 5e-05 ± 1e-05 M
Homo sapiens: alpha-L-fucosidase (EC 3.2.1.51), FUCA1 (P04066). Source: Electrophoretic forms of human liver alpha-L-fucosidase and their relationship to fucosidosis (mucopolysaccharidosis F) (PMID 4215602).
  forward direction; tissue liver; rate law Michaelis-Menten; pH 5, 37 °C; concentration(4-Methylumbelliferyl-alpha-L-fucopyranoside) 0 to 0.001 M, Km(4-Methylumbelliferyl-alpha-L-fucopyranoside) 8.5e-05 M
  forward direction; tissue liver; rate law Michaelis-Menten; pH 5, 37 °C; Km(4-Methylumbelliferyl-alpha-L-fucopyranoside) 5.8e-05 M, concentration(4-Methylumbelliferyl-alpha-L-fucopyranoside) 0 to 0.001 M
Homo sapiens: alpha-L-fucosidase (EC 3.2.1.51), FUCA2 (Q9BTY2). Source: Human alpha-fucosidase. Single residual enzymatic form in fucosidosis (PMID 4135).
  forward direction; rate law Michaelis-Menten; pH 6, 37 °C; concentration(4-Methylumbelliferyl-alpha-L-fucopyranoside) 0.005 M, Km(4-Methylumbelliferyl-alpha-L-fucopyranoside) 0.0003 M
  forward direction; rate law Michaelis-Menten; pH 6, 37 °C; concentration(4-Methylumbelliferyl-alpha-L-fucopyranoside) 0.005 M, Km(4-Methylumbelliferyl-alpha-L-fucopyranoside) 0.00091 M
  forward direction; rate law Michaelis-Menten; pH 6, 37 °C; Km(4-Methylumbelliferyl-alpha-L-fucopyranoside) 0.001 M, concentration(4-Methylumbelliferyl-alpha-L-fucopyranoside) 0.005 M
Mus musculus: alpha-L-fucosidase (EC 3.2.1.51), Fuca1 (Q99LJ1). Source: Characterization of mouse liver alpha-L-fucosidase. Demonstration of unusual basic isoelectric forms of the enzyme that appear to be developmentally regulated (PMID 4052046).
  forward direction; tissue placenta; pH 5.5, 37 °C; Km(4-Methylumbelliferyl-alpha-L-fucopyranoside) 6e-05 ± 1e-05 M, concentration(4-Methylumbelliferyl-alpha-L-fucopyranoside) 1e-05 to 0.0005 M
  forward direction; tissue liver; pH 5.5, 37 °C; Km(4-Methylumbelliferyl-alpha-L-fucopyranoside) 6e-05 ± 1e-05 M, concentration(4-Methylumbelliferyl-alpha-L-fucopyranoside) 1e-05 to 0.0005 M

Reaction: H2O + 4-Methylumbelliferyl-alpha-L-fucopyranoside <-> L-Fucose + 4-Methylumbelliferone (SABIO-RK)